Scheme summarizing the events from pollination to fruit set, and the effect of preventing pollination and the auxin response
The role of auxin during early berry development in grapevine as revealed by transcript profiling from pollination to fruit set. Francisca Godoy, et al. Hortic Res. 2021;8:140. PMC8203632, F6

A Pollination occurred at anthesis, then the pollen tubes were observed at 1 DPA, while fertilization markers were detected from 2 DAP onward. Cell number and length increased significantly from 6 to 10 DAP, and from 10 to 12 DAP, leading to fruit set at 12 DAP. Since exploratory RNA-seq suggested intense gene variation in IAA pathway, we explored the expression of auxin-related genes. From 0 to 2 DAP and from 2 to 6 DAP the expression of the auxin biosynthetic genes VvYUCCA10 and TAR2 decreased, respectively, possibly as the auxin response had already been triggered, which is consistent with the increase in the expression of the auxin-responsive genes VvGH3.5, VvSAUR50, and VvIAA11 from 2 to 6 DAP. The gene VvGH3.5 encodes a putative amido synthetase, which could also contribute to the control of the IAA levels after the auxin response activation. Dynamic metabolism of auxin is revealed by the presence of IPyA and IAM precursors, and the conjugates IAA-Asp, IAA-Glu, and OxIAA-Glu from pollination to fruit set. B When the auxin response inhibitor IAA-Trp was applied at 1 DAP, cell number and length decreased at 12 DAP compared with control fruits, and the expression of VvYUCCA10 was higher, which suggests that the auxin response inhibition might be counteracted with more auxin production. C A similar effect occurred when pistils remained unpollinated, where fruit set was even more impaired. Integrating A, B, and C, we propose that most of the fruit sizing effect of pollination is mediated by auxin during the grapevine fruit formation. Numbers within the fruits indicate the time after pollination (0, 1, 2, 6, 10, and 12 days after pollination, DAP)
